Organism: Penicillium simplicissimum (Spicaria simplicissima)

Member: Endo-1,4-beta-xylanase, UniProt P56588, EC 3.2.1.8
  Endohydrolysis of (1->4)-beta-D-xylosidic linkages in xylans.
  Location: Secreted

Pathway: xylan degradation (glycan degradation) in Penicillium simplicissimum (Spicaria simplicissima).
